A biochemical reaction

Equation
S-Adenosyl-L-methionine + DNA cytosine <=> S-Adenosyl-L-homocysteine + DNA N4-methylcytosine

Compounds
- S-Adenosyl-L-methionine (C00019, C15H22N6O5S)
- S-Adenosyl-L-homocysteine (C00021, C14H20N6O5S)
- DNA cytosine (C00856, C9H14N3O7P(C5H8O5PR)n(C5H8O5PR)n)
- DNA N4-methylcytosine (C03110, C10H16N3O7P(C5H8O5PR)n(C5H8O5PR)n)

Substrate-product pairs
- S-Adenosyl-L-methionine / S-Adenosyl-L-homocysteine (RC00003)
- DNA cytosine / DNA N4-methylcytosine (RC00335)

This reaction is S-adenosyl-L-methionine:DNA-cytosine N-methyltransferase.
KEGG reaction R03003

Enzymes
- site-specific DNA-methyltransferase (cytosine-N4-specific) (EC 2.1.1.113)

Cross-references
- RHEA: 16860
